Caption: Schematic overview of glycerolipid metabolic pathway and some related metabolites in heat‐stressed broilers. Blue, metabolites in HS group versus NT group downregulation
Paper: Hepatic lipid metabolomics in response to heat stress in local broiler chickens breed (Huaixiang chickens). Yan Guo, et al. Vet Med Sci. 2021 Jul;7(4):1369-1378. PMC8294384, F4
Pathway figure: Hepatic lipid metabolomics in response to heat stress in local broiler chickens breed (Huaixiang chickens)
